Text mining of the figure suggests these Homo sapiens genes: FAS, PTEN, CASP8, CASP3, CASP9, BAX

Caption: Schematic representation of the molecular mechanism underlying the synergistic apoptotic effects of Bifidobacterium reuteri Ab.338 SH and Carboplatin in U-87 MG cells. The combined treatment enhances apoptotic signaling through multiple pathways. Activation of Fas and upregulation of PTEN lead to Caspase-8 and Caspase-9 activation via the extrinsic pathway. Simultaneously, downregulation of AKT signaling promotes intrinsic apoptosis through sequential activation of Caspase-3 and Caspase-9, ultimately leading to BAX activation and cell death. The co-treatment also suppresses AKT-mediated cell survival signaling and inhibits the expression of anti-apoptotic BCL-2 via P53/P21 axis modulation. Together, these molecular events contribute to enhanced apoptosis and reduced survival in glioblastoma cells. ↑ indicates upregulation; ↓ indicates downregulation
Paper: Bifidobacterium enhances the antitumor efficacy of carboplatin in glioblastoma cells: targeting apoptotic and cell cycle regulatory pathways via Caspase, AKT/PTEN, and P53/P21 signaling. Abbas Asoudeh-Fard, et al. Cancer Cell Int. 2026;26(NA). PMC12798050, F6
Pathway figure: Molecular mechanism underlying the synergistic apoptotic effects of Bifidobacterium reuteri Ab
